Reaction: O-[S-(3R-hydroxy-9Z-octacosenoylpantetheine)-4'-phosphoryl]-L-serine residue = O-[S-(2E,9Z-octacosadienoylpantetheine)-4'-phosphoryl]-L-serine residue + H2O
Mass and charge balanced.

The same reaction in each source database:
- MetaCyc: a cis-delta9-3-hydroxyC28:1-[acp] => a trans-delta2-cis-delta9-C28:2-[acp] + H2O
- ModelSEED: a cis-delta9-3-hydroxyC28:1-[acp] = H2O + a trans-delta2-cis-delta9-C28:2-[acp]

Names: cis-delta9-3-hydroxyC28:1-[acyl-carrier protein] dehydratase; RXN1G-266.c
EC numbers: 4.2.1.M1
Source identifiers: MetaCyc RXN1G-266, ModelSEED rxn26602
MetaNetX MNXR123518
